Mitochondrial and Organellar Crosstalk in Parkinson’s Disease
Mitochondrial and Organellar Crosstalk in Parkinson’s Disease. Bipul Ray, et al. ASN Neuro. 2021 Jan-Dec;13:17590914211028364. PMC8317254, F1

Diagram Shows the Physical Interactions Between the ER and Mitochondria (MAMs) From the Perspective of PD Associated Proteins (α-syn, PINK1, PARKIN, DJ-1, LRRK2). MAMs comprise of molecules like IP3R-GRP75-VDAC, MFN1-MFN1/2. IP3R-Grp75-VDAC complexes which are essential for Ca2+ flux between the ER and mitochondria. MFN 1&2 are involved in mitochondrial fission and fusion and mitophagy. Alterations in DJ-1, α-syn and PARKIN impair IP3R-GRP75-VDAC complex (weakening the MAMs and trigger the Ca2+ induced mitochondrial permeability transition pore (mPTP) dependent apoptosis) and lead to dopaminergic cell death. PINK1 recruits PARKIN in mitophagy process and their mutations alter the mitochondrial fission - fusion. LRRK2 (? – denotes that the exact function at MAMs is unclear), a mitochondrial specific protein associated with PD is also reported to be localized in MAMs. Furthermore, the ubiquitin-dependent proteasome system (UPS) is involved in the clearance of unfolded protein (proper folding of protein is confirmed through calnexin (CNX) folding cycle) degradation. Alterations in the UPS related ER associated degradation (ERAD) pathway cause α-syn accumulation which in implicated in PD.

Automatic matches of the figure's words to Homo sapiens gene names (unchecked): BCL2, LRRK2, MFN1, MFN2
Automatic matches of the figure's words to Mus musculus gene names (unchecked): Pd, Bcl2, Lrrk2, Mfn1, Mfn2
